benzidine
Oryctolagus cuniculus, Comparative Toxicogenomics Database, MeSH C029876

Interactions in context:
- NAT2 protein results in increased acetylation of benzidine (PMID 28536864)
